Organism: Mus musculus

Ligands in cell-cell communication lists:
1. S100a4 (Protein S100-A4): listed by ConnectomeDB2025; inferred from the human pair; PMID 30041429

Receptor: Emb
Protein name: Embigin